Gene cluster studied by experiment.
Organism: Acinetobacter baumannii
Genome: GL636865.1, 1623-31927
Loci: wzc- wzb- wza- gfndA+ rmlB+ rmlD+ rmlA+ rmlC+ wzx+ wafX+ wzy+ wafY+ wafZ+ wagA+ gnaB+ wagB+weeH+ galU+ ugd+ gpi+ cgmA+ pgm- lldp
Evidence: sequence homology analysis
PMID: 31396168

Genes in order:

3 - 722 (-): CDS
664 - 1068 (-): CDS
1065 - 1817 (-): TF: DBD-Pfam|GntR,DBD-SUPERFAMILY|0039384
1837 - 3591 (-): TC: gnl|TC-DB|P33231|2.A.14.1.1
3879 - 5249 (+): other
5277 - 7118 (-): other
7293 - 8810 (-): other
8780 - 8923 (-): other
8920 - 10182 (-): other
10298 - 11173 (-): other
11197 - 11811 (-): TC: gnl|TC-DB|H8E4X1|9.B.18.1.2
12101 - 12625 (-): other
12585 - 13133 (-): other
13134 - 14270 (-): other
14263 - 14859 (-): other
14856 - 15656 (-): CAZyme: GT2|GT2_Glycos_transf_2
15635 - 16738 (-): CAZyme: GT4
16725 - 17480 (-): other
17794 - 18078 (+): other
18153 - 18275 (-): other
18539 - 19231 (-): other
19209 - 19448 (-): other
19602 - 20870 (-): TC: gnl|TC-DB|P37746|2.A.66.2.1
21140 - 21706 (-): other
21764 - 22657 (-): other
22657 - 23061 (-): other
23431 - 23529 (-): other
23546 - 23785 (-): other
23828 - 24586 (-): other
24609 - 25574 (-): other
25531 - 25764 (-): other
25736 - 25831 (-): other
25955 - 27136 (+): TC: gnl|TC-DB|P0A930|1.B.18.3.1
27114 - 27566 (+): other
27588 - 29783 (+): TC: gnl|TC-DB|Q45409|8.A.3.3.3
29970 - 30146 (+): CDS

Together, these records describe capsule polysaccharide biosynthesis locus of Acinetobacter baumannii (PUL0074).